Pathway figure: Simplified hippocampal formation internal circuits (major inputs and connections only; more minor pathways not shown)
Paper: The amnesic effects of propofol on functional connectivity in the hippocampus determined by functional magnetic resonance imaging in volunteers. David Lindsay, et al. Br J Anaesth. 2025 Oct;135(4). PMC12674047, F1

Caption: Schematic of simplified hippocampal formation internal circuits (major inputs and connections only; more minor pathways not shown). The direct pathway is highlighted in blue, and the trisynaptic pathway is depicted in purple. CA, cornu ammonis; DG, dentate gyrus; EC, entorhinal cortex
